Increased, Steroidogenic acute regulatory protein (StAR) leads to Increased, estrogens
Key event relationship 2582, AOP-Wiki
Upstream event: Increased, Steroidogenic acute regulatory protein (StAR)
Downstream event: Increased, estrogens

Taxa (evidence): human (high), rat (low), mice (low), fish (low)
Life stages: Adult, reproductively mature (high)
Sex: Female (high), Male (low)

Part of:
- Hypothalamus estrogen receptors activity suppression leading to ovarian cancer via ovarian epithelial cell hyperplasia (AOP 440)

Description:
Steroidogenic acute regulatory (StAR) protein (37-kDa) is synthesized with a mitochondrial leader sequence in response to the cell stimulation to produce steroid and plays a crucial role in steroidogenesis (Hanukoglu, 1992). Research had shown in human ovary StAR protein was produced in response to the Luteinizing Hormone (LH) surge (Kiriakidou et al., 1996). In particular, StAR protein involved in the transportation of the cholesterol (substrate for steroid hormone) from outer to inner mitochondrial membrane. This step is crucial and rate limiting in steroid biosynthesis. In the inner membrane of the mitochondria with the help of cleaved cholesterol pregnenolone is formed, which is the precursor to the different steroid hormones including estrogen (P. R. Manna et al., 2016). Effects of StAR protein on steroidal biosynthesis had been studied by number of researchers (Pulak R Manna et al., 2002; Pescador et al., 1996; Stocco, 2001).
Estradiol synthesis during menstrual cycle is governed via expression of StAR protein synthesis. Presence of StAR protein allows follicular production of androgens which allows the progesterone dominated microenvironment and help in sexual differentiation, growth, reproduction, development and metabolism. Kusakabe et al., had shown in trout fish (Salvelinus fontinalis) model that peak of StAR protein coincide with the menstrual hormone production peak (Kusakabe et al., 2002). Research had shown some toxic chemicals can caused alteration in steroidal regulation and resulted in the agonist effect on estrogen receptors (Lauretta et al., 2019).

Weight of evidence:
Study on immature female rat model had shown rapid changes of the StAR protein level in the ovary during follicular development facilitate the production of estrogen (Ronen-Fuhrmann et al., 1998).
Fang et al., had studied StAR protein expression under the influence of amphiregulin protein in cultured primary human granulosa cells collected from female. Results of the study had shown that human chorionic gonadotropin (hCG) rapidly induces amphiregulin (AREG) expression in the culture cells. Treatment with amphiregulin increase StAR expression and progesterone production in the cells (Fang et al., 2016).

Biological plausibility:
StAR protein catalyzes the movement of cholesterol in the outer mitochondrial membrane to the inner membrane. There, cytochrome P450scc converts cholesterol to the steroid pregnenolone. Studies have shown (in mouse and rat model) some molecules (e.g. 25-hydroxycholesterol) can serve as a substrate for inducing the expression of StAR and influence the steroid production in different tissues. Other oxysterols molecules also capable of increasing STAR expression and pregnenolone synthesis in human endometrial stromal cells (P. R. Manna et al., 2016).

Empirical evidence:
Compound class | Species | Study type | Dose | KER findings | Reference
StAR Protein | Trout fish (Salvelinus fontinalis) | In situ hybridization, cloning of cDNAs, Northern blot analysis of mRNA | Stressor concentration (0.5 ml/liter 2-phenoxyethanol) | Increased in StAR transcripts in tissues exhibiting enhanced steroid production and increased circulating levels of 17β-estradiol and maturation inducing steroid ( 17α,20β -dihydroxy-4-pregnen-3-one). | (Kusakabe et al., 2002)
StAR Protein | Hen (Single-comb white Leghorn) | Northern blot analysis of mRNA collected from ovarian follicle granulosa cells | MAP kinase inhibitor (U0126)-50 mM, Follicle stimulating hormone(FSH) -100 ng/ml, TGFa (50 ng/ml) | Acute increase in progesterone production in response to LH treatment | (Johnson et al., 2002)
StAR Protein | The mouse MA-10 Leydig tumor cell line | Northern blot analysis of total RNA | Fadrozole (100 µM) | StAR Protein inhibition by antifungal drugs econazole and miconazole | (Walsh et al., 2000)

Uncertainties and inconsistencies:
Chang et al., had investigated the effects of antimullerian hormone (AMH) on estradiol production in primary culture of human granulosa-lutein (hGL) cells. In the control cell estradiol concentration was found 43.2–93.7 ng/mL. Whereas,treatment with AMH (10 ng/mL) significantly reduced the estradiol accumulation in the cells (Chang et al., 2013).

Known modulating factors:
Arukwe had shown nonylphenol (15 µg/L) can induce the StAR protein in juvenile Atlantic salmon (Salmo salar) fish (Arukwe, 2005).

Quantitative understanding:
Pescador et al., had studied the StAR mRNA levels in the bovine corpus luteum. Result of the study had shown that expression of StAR mRNA was low in developing corpus luteum. In mid to late luteal phase the concentration increased 9- to 15-fold compared to the expression of StAR mRNA during developing stage. Results confirms that StAR mRNA and protein are tightly coupled in the corpus luteum cells and present at low levels during CL development and present elevated concentrations during the midluteal phase (Pescador et al., 1996).

Response-response relationship:
Not specified

Time scale:
Observed for hours

Feedback loops:
Not specified

Taxonomic applicability:
Adult

References:
Arukwe, A. (2005). Modulation of brain steroidogenesis by affecting transcriptional changes of steroidogenic acute regulatory (StAR) protein and cholesterol side chain cleavage (P450scc) in juvenile Atlantic salmon (Salmo salar) is a novel aspect of nonylphenol toxicity. Environ Sci Technol, 39(24), 9791-8. doi:10.1021/es0509937.
Chang, H. M., Klausen, C., & Leung, P. C. (2013). Antimullerian hormone inhibits follicle-stimulating hormone-induced adenylyl cyclase activation, aromatase expression, and estradiol production in human granulosa-lutein cells. Fertil Steril, 100(2), 585-92 e1. doi:S0015-0282(13)00515-3 [pii]10.1016/j.fertnstert.2013.04.019.
Fang, L., Yu, Y., Zhang, R., He, J., & Sun, Y. P. (2016). Amphiregulin mediates hCG-induced StAR expression and progesterone production in human granulosa cells. Sci Rep, 6, 24917. doi:srep24917 [pii]10.1038/srep24917.
Hanukoglu, I. (1992). Steroidogenic enzymes: structure, function, and role in regulation of steroid hormone biosynthesis. The Journal of steroid biochemistry and molecular biology, 43(8), 779-804.
Johnson, A. L., Solovieva Ev Fau - Bridgham, J. T., & Bridgham, J. T. (2002). Relationship between steroidogenic acute regulatory protein expression and progesterone production in hen granulosa cells during follicle development. (0006-3363 (Print)).
Kiriakidou, M., Mcallister, J. M., Sugawara, T., & Strauss 3rd, J. (1996). Expression of steroidogenic acute regulatory protein (StAR) in the human ovary. The Journal of Clinical Endocrinology & Metabolism, 81(11), 4122-4128.
Kusakabe, M., Todo, T., McQuillan, H. J., Goetz, F. W., & Young, G. (2002). Characterization and expression of steroidogenic acute regulatory protein and MLN64 cDNAs in trout. Endocrinology, 143(6), 2062-70. doi:10.1210/endo.143.6.8672.
Lauretta, R., Sansone, A., Sansone, M., Romanelli, F., & Appetecchia, M. (2019). Endocrine Disrupting Chemicals: Effects on Endocrine Glands. Front Endocrinol (Lausanne), 10, 178. doi:10.3389/fendo.2019.00178.
Manna, P. R., Dyson, M. T., Eubank, D. W., Clark, B. J., Lalli, E., Sassone-Corsi, P., et al. (2002). Regulation of steroidogenesis and the steroidogenic acute regulatory protein by a member of the cAMP response-element binding protein family. Molecular Endocrinology, 16(1), 184-199.
Manna, P. R., Stetson, C. L., Slominski, A. T., & Pruitt, K. (2016). Role of the steroidogenic acute regulatory protein in health and disease. Endocrine, 51(1), 7-21. doi:10.1007/s12020-015-0715-610.1007/s12020-015-0715-6 [pii].
Men, Y., Fan, Y., Shen, Y., Lu, L., & Kallen, A. N. (2017). The Steroidogenic Acute Regulatory Protein (StAR) Is Regulated by the H19/let-7 Axis. Endocrinology, 158(2), 402-409. doi:10.1210/en.2016-1340.
Nimrod, A. (1981). On the synergistic action of androgen and FSH on progestin secretion by cultured rat granulosa cells: cellular and mitochondrial cholesterol metabolism. Molecular and cellular endocrinology, 21(1), 51-62.
Pescador, N., Soumano, K., Stocco, D. M., Price, C. A., & Murphy, B. D. (1996). Steroidogenic acute regulatory protein in bovine corpora lutea. Biology of reproduction, 55(2), 485-491.
Ronen-Fuhrmann, T., Timberg, R., King, S. R., Hales, K. H., Hales, D. B., Stocco, D. M., et al. (1998). Spatio-temporal expression patterns of steroidogenic acute regulatory protein (StAR) during follicular development in the rat ovary. Endocrinology, 139(1), 303-15. doi:10.1210/endo.139.1.5694.
Stocco, D. M. (2001). StAR protein and the regulation of steroid hormone biosynthesis. Annu Rev Physiol. , 63, 193-2013. doi:10.1146/annurev.physiol.63.1.193.
Walsh, L. P., Kuratko, C. N., & Stocco, D. M. (2000). Econazole and miconazole inhibit steroidogenesis and disrupt steroidogenic acute regulatory (StAR) protein expression post-transcriptionally. J Steroid Biochem Mol Biol, 75(4-5), 229-36. doi:S0960076000001709 [pii]10.1016/s0960-0760(00)00170-9.